Automatic matches of the figure's words to Homo sapiens gene names (unchecked): FAS, FADD, XIAP, MCL1, BID, APAF1, BAX, MCU, PTEN, PML, BAP1, FBXL2

Caption: Apoptosis and Calcium (Ca2+) dynamics in cancer. Apoptosis is the best-characterized and studied programmed cell death. In the extrinsic pathway, extracellular ligands determine the formation of the death-inducing signaling complex that activates the caspases cascade. The intrinsic apoptotic pathway is characterized by permeabilization of the mitochondria that allows the release of cytochrome c (cyt-c) and other apoptogenic factors in the cytosol. Once released, these factors bind apoptotic protease activating factor 1 (APAF1) and form a multiprotein complex called the apoptsome that recruits and activates the caspases. Ca2+ has a major role during intrinsic apoptosis, and excessive mitochondrial Ca2+ accumulation may trigger apoptosis. Different proteins were found to control apoptotic machinery by regulating Ca2+ flux between endoplasmic reticulum (ER) and mitochondria. Antiapoptotic B-cell lymphoma-2 (BCL-2) members block apoptotic program by lowering Ca2+ levels in the ER, thereby attenuating subsequent Ca2+ release. p53 localizes at the ER–mitochondria interface to improve Ca2+ dynamics and apoptosis by increasing sarcoendoplasmic reticulum Ca2+-ATPase (SERCA) pumps activities. Additionally, the tumor suppressors promyelocytic leukemia protein (PML), BRCA1-associated protein 1 (BAP1), and phosphatase and tensin homolog (PTEN) move to the mitochondria associated membranes (MAMs) to regulate Ca2+-dependent apoptosis. They determine the activation of Ca2+ release from the ER by modulating the activity of inositol 1,4,5-triphosphate receptor 3 (IP3R3). Mutations or loss of these tumor suppressors are frequently found in diverse human tumor samples, where they lead to a reduction in Ca2+ homeostasis and the apoptosis rate, favoring cellular proliferation, tumor growth, maintenance, and metastasis. Created with BioRender.com.
Paper: Various Aspects of Calcium Signaling in the Regulation of Apoptosis, Autophagy, Cell Proliferation, and Cancer. Simone Patergnani, et al. Int J Mol Sci. 2020 Nov;21(21):8323. PMC7664196, F2
Pathway figure: Apoptosis and Calcium (Ca2+) dynamics in cancer
